CWC24 (SGD:S000004315)
Organism: Saccharomyces cerevisiae S288C
Type: Gene Ontology causal activity model

Annotated activities:
- CWC24 acts in mRNA splicing, via spliceosome [mutant phenotype: PMID 23029180]
- CWC24 acts in snoRNA splicing [mutant phenotype: PMID 17974558]
- CWC24 acts in generation of catalytic spliceosome for first transesterification step [mutant phenotype: PMID 22535589]
- CWC24 has zinc ion binding [automatically integrated combinatorial: PMID 30358795]
Other statements:
- CWC24 (located in nucleus) [direct assay: PMID 17974558]
- CWC24 (part of U2-type spliceosomal complex) [direct assay: PMID 11884590]
- CWC24 (part of spliceosomal complex) [physical interaction: PMID 23029180]